Pathway: IMP biosynthesis via de novo pathway
Organism: Staphylococcus aureus (strain JH1)

Class: Purine metabolism

Sub-pathway: 5-amino-1-(5-phospho-D-ribosyl)imidazole from N(2)-formyl-N(1)-(5-phospho-D-ribosyl)glycinamide
Step 1 of 2: Phosphoribosylformylglycinamidine synthase subunit PurL, gene purL (SaurJH1_1151), UniProt A6U0N7, EC 6.3.5.3
  N(2)-formyl-N(1)-(5-phospho-beta-D-ribosyl)glycinamide + L-glutamine + ATP + H2O = 2-formamido-N(1)-(5-O-phospho-beta-D-ribosyl)acetamidine + L-glutamate + ADP + phosphate + H(+) [RHEA:17129]
  Location: Cytoplasm
  Evidence for the pathway: by sequence model
Step 2 of 2: Phosphoribosylformylglycinamidine cyclo-ligase, gene purM (SaurJH1_1153), UniProt A6U0N9, EC 6.3.3.1
  2-formamido-N(1)-(5-O-phospho-beta-D-ribosyl)acetamidine + ATP = 5-amino-1-(5-phospho-beta-D-ribosyl)imidazole + ADP + phosphate + H(+) [RHEA:23032]
  Location: Cytoplasm
  Evidence for the pathway: by sequence model

Sub-pathway: 5-amino-1-(5-phospho-D-ribosyl)imidazole-4-carboxamide from 5-amino-1-(5-phospho-D-ribosyl)imidazole-4-carboxylate
Step 1 of 2: Phosphoribosylaminoimidazole-succinocarboxamide synthase, gene purC (SaurJH1_1148), UniProt A6U0N4, EC 6.3.2.6
  5-amino-1-(5-phospho-D-ribosyl)imidazole-4-carboxylate + L-aspartate + ATP = (2S)-2-[5-amino-1-(5-phospho-beta-D-ribosyl)imidazole-4-carboxamido]succinate + ADP + phosphate + 2 H(+) [RHEA:22628]
  Evidence for the pathway: by sequence model

Sub-pathway: 5-formamido-1-(5-phospho-D-ribosyl)imidazole-4-carboxamide from 5-amino-1-(5-phospho-D-ribosyl)imidazole-4-carboxamide (10-formyl THF route)
Step 1 of 1: Bifunctional purine biosynthesis protein PurH, gene purH (SaurJH1_1155), UniProt A6U0P1, EC 2.1.2.3, 3.5.4.10
  (6R)-10-formyltetrahydrofolate + 5-amino-1-(5-phospho-beta-D-ribosyl)imidazole-4-carboxamide = 5-formamido-1-(5-phospho-D-ribosyl)imidazole-4-carboxamide + (6S)-5,6,7,8-tetrahydrofolate [RHEA:22192]
  IMP + H2O = 5-formamido-1-(5-phospho-D-ribosyl)imidazole-4-carboxamide [RHEA:18445]
  Evidence for the pathway: by sequence model

Sub-pathway: IMP from 5-formamido-1-(5-phospho-D-ribosyl)imidazole-4-carboxamide
Step 1 of 1: Bifunctional purine biosynthesis protein PurH, gene purH (SaurJH1_1155), UniProt A6U0P1, EC 2.1.2.3, 3.5.4.10
  (6R)-10-formyltetrahydrofolate + 5-amino-1-(5-phospho-beta-D-ribosyl)imidazole-4-carboxamide = 5-formamido-1-(5-phospho-D-ribosyl)imidazole-4-carboxamide + (6S)-5,6,7,8-tetrahydrofolate [RHEA:22192]
  IMP + H2O = 5-formamido-1-(5-phospho-D-ribosyl)imidazole-4-carboxamide [RHEA:18445]
  Evidence for the pathway: by sequence model
